A mathematical model

- PR1[AT2G14580,AT2G14610,SOTUB09G006090.1.1,SOTUB09G006100.1.1,SOTUB09G006110.1.1] [cytoplasm]: symbol s_PR1_cyt_p
- EIN2[AT5G03280] [cytoplasm]: symbol s_EIN2_cyt_pa
- CAT[AT1G20620,AT1G20630,AT4G35090,SOTUB12G027890.1.1] [peroxisome]: symbol s_CAT_per_p
- BD: symbol s_BD_cyt_m; in cytoplasm
- CHY1[AT5G65940]: symbol s_CHY1_per_pa
- REM12[AT2G24680]: symbol s_REM12_cyt_p
- REM12|VPg: symbol s_REM12VPg_cyt_c; in cytoplasm
- CDF1[PGSC0003DMG400018408,SOLTU.DM.05G005140.1] [nucleus]: symbol s_CDF1_nuc_pa
- SP6A[PGSC0003DMG400023365,SOLTU.DM.05G026370.1]: symbol s_SP6A_nuc_pa
- SES[unknown] [nucleus]: symbol s_SES_nuc_mi
- EIF4E1[AT4G18040]: symbol s_EIF4E1_cyt_p
- EIF4E|VPg: symbol s_EIF4EVPg_cyt_c; in cytoplasm
- YUC[AT1G04180,AT4G13260,AT4G28720]: symbol s_YUC_cyt_pa
- BT4[AT5G67480]: symbol s_BT4_cyt_pa
- ERF11[AT1G28370] [nucleus]: symbol s_ERF11_nuc_pa
- EIF4E|HC-Pro: symbol s_EIF4EHCPro_cyt_c; in cytoplasm
- EIJP1[AT2G24860] [chloroplast]: symbol s_EIJP1_chl_pa
- EIJP1[AT2G24860] [cytoplasm]: symbol s_EIJP1_cyt_pa
- EDS1[AT3G48090] [cytoplasm]: symbol s_EDS1_cyt_p
- TOR[AT1G50030]: symbol s_TOR_cyt_pa
- SA-Asp: symbol s_SAAsp_cyt_m; in cytoplasm
- GH3[AT2G47750,AT4G27260]: symbol s_GH3_cyt_pa
- RAPTOR2[AT3G08850,AT5G01770] [cytoplasm]: symbol s_RAPTOR2_cyt_p
- LST8[AT2G22040,AT3G18140]: symbol s_LST8_cyt_pa
- trichous-bacteria: symbol s_trichousbacteria_cyt_f; in cytoplasm
- RAPTOR2[AT3G08850,AT5G01770] [cytoplasm]: symbol s_RAPTOR2_cyt_pa
- NPR3[AT5G45110]: symbol s_NPR3_nuc_pa
- NPR4[AT4G19660]: symbol s_NPR4_nuc_pa
- MKK1[AT4G26070] [cytoplasm]: symbol s_MKK1_cyt_p
- MKK1[AT4G26070] [cytoplasm]: symbol s_MKK1_cyt_pa
- MKD1[AT5G11850]: symbol s_MKD1_cyt_pa
- Trp: symbol s_Trp_cyt_m; in cytoplasm
- IAM: symbol s_IAM_cyt_m; in cytoplasm
- iaaM[unknown]: symbol s_iaaM_cyt_pa
- SARD1[AT1G73805] [nucleus]: symbol s_SARD1_nuc_pa
- S-alkyl-thiohydroximate: symbol s_Salkylthiohydroximate_cyt_m; in cytoplasm
- Thiohydroximate: symbol s_Thiohydroximate_cyt_m; in cytoplasm
- SUR1[AT2G20610]: symbol s_SUR1_cyt_pa
- Ca2+ [extracellular]: symbol s_Ca2_x_m
- OSCA1.3[AT1G11960] [cytoplasm]: symbol s_OSCA13_cyt_pa
- MVA: symbol s_MVA_cyt_m; in cytoplasm
- 5-phosphomevalonate: symbol s_5phosphomevalonate_cyt_m; in cytoplasm
- MVK[AT5G27450] [cytoplasm]: symbol s_MVK_cyt_pa
- MYC2[AT1G32640] [nucleus]: symbol s_MYC2_nuc_p
- TCP8[AT1G58100]: symbol s_TCP8_nuc_pa
- IAA-Ala: symbol s_IAAAla_cyt_m; in cytoplasm
- IAA [cytoplasm]: symbol s_IAA_cyt_m
- IAR[AT1G51760,AT1G68100]: symbol s_IAR_cyt_pa
- IPA: symbol s_IPA_cyt_m; in cytoplasm
- TAA1[AT1G70560]: symbol s_TAA1_cyt_pa
- BRI1[AT4G39400]: symbol s_BRI1_cyt_pa
- BAK1|BRI1: symbol s_BAK1BRI1_cyt_ca; in cytoplasm
- Brassinolide: symbol s_Brassinolide_cyt_m; in cytoplasm
- IAOx: symbol s_IAOx_cyt_m; in cytoplasm
- CYP79B2[AT4G39950]: symbol s_CYP79B2_cyt_pa
- IAOx N-oxide: symbol s_IAOxNoxide_cyt_m; in cytoplasm
- CYP83B1[AT4G31500]: symbol s_CYP83B1_cyt_pa
- IAN: symbol s_IAN_cyt_m; in cytoplasm
- NIT1[AT3G44310]: symbol s_NIT1_cyt_pa
- AMI1[AT1G08980]: symbol s_AMI1_cyt_pa
- MVK[AT5G27450] [cytoplasm]: symbol s_MVK_cyt_p
- LECRK19[AT5G60300] [cytoplasm]: symbol s_LECRK19_cyt_pa
- SARD1|TCP8: symbol s_SARD1TCP8_nuc_c; in nucleus
- TCP8|WRKY28: symbol s_TCP8WRKY28_nuc_c; in nucleus
- NAC019|TCP8: symbol s_NAC019TCP8_nuc_c; in nucleus
- FKBP65[AT5G48570]: symbol s_FKBP65_cyt_pa
- IAA-Leu: symbol s_IAALeu_cyt_m; in cytoplasm
- ILR1[AT3G02875]: symbol s_ILR1_cyt_pa
- UTR1[AT2G02810]: symbol s_UTR1_cyt_pa
- SIK1[AT1G69220]: symbol s_SIK1_cyt_pa
- RDR1,6[AT1G14790,AT3G49500]: symbol s_RDR16_cyt_pa
- MeIAA: symbol s_MeIAA_cyt_m; in cytoplasm
- IAMT1[AT5G55250]: symbol s_IAMT1_cyt_pa
- BGLU30[AT3G60140]: symbol s_BGLU30_cyt_p
- DR4[AT1G73330]: symbol s_DR4_cyt_pa
- ERF016[AT5G21960]: symbol s_ERF016_cyt_pa
- LECRK19[AT5G60300] [cytoplasm]: symbol s_LECRK19_cyt_p
- eATP: symbol s_eATP_x_m; in extracellular
- IAA [chloroplast]: symbol s_IAA_chl_m
- IAA-Glu: symbol s_IAAGlu_chl_m; in chloroplast
- UGT84B1[AT2G23260]: symbol s_UGT84B1_chl_pa
- IAA-Asp: symbol s_IAAAsp_cyt_m; in cytoplasm
- Phe [cytoplasm]: symbol s_Phe_cyt_m
- L-Dopa: symbol s_LDopa_cyt_m; in cytoplasm
- PAA: symbol s_PAA_cyt_m; in cytoplasm
- DOPAL: symbol s_DOPAL_cyt_m; in cytoplasm
- ELI5[AT2G20340]: symbol s_ELI5_cyt_pa
- TIR1[AT3G62980] [nucleus]: symbol s_TIR1_nuc_p
- TIR1[AT3G62980] [nucleus]: symbol s_TIR1_nuc_pa
- GH3.7[AT1G23160]: symbol s_GH37_nuc_p
- ARF[AT1G19850,AT2G33860,AT5G60450,AT5G62000] [nucleus]: symbol s_ARF_nuc_pa
- HSP18.1-CI[AT5G59720]: symbol s_HSP181CI_cyt_pa
- SAUR41[AT1G16510]: symbol s_SAUR41_cyt_pa
- PYL[AT1G01360,AT2G40330] [cytoplasm]: symbol s_PYL_cyt_pa
- PP2C[AT3G11410,SOLTU.DM.03G012480.1,SOLTU.DM.06G031720.1,SOTUB03G021270.1.1,SOTUB06G032210.1.1] [cytoplasm]: symbol s_PP2C_cyt_pa
- PP2C[AT3G11410,SOLTU.DM.03G012480.1,SOLTU.DM.06G031720.1,SOTUB03G021270.1.1,SOTUB06G032210.1.1] [cytoplasm]: symbol s_PP2C_cyt_p
- SNRK2[AT1G10940,AT1G78290,AT4G33950,SOTUB02G032470.1.1] [cytoplasm]: symbol s_SNRK2_cyt_p
- GBF4[AT1G03970] [nucleus]: symbol s_GBF4_nuc_p
- GBF4[AT1G03970] [nucleus]: symbol s_GBF4_nuc_pa
- BRAHMA[AT2G46020]: symbol s_BRAHMA_cyt_pa
- GER3[AT5G20630]: symbol s_GER3_cyt_p
- GER3|VPg: symbol s_GER3VPg_cyt_c; in cytoplasm
- bZIP21[AT1G08320] [nucleus]: symbol s_bZIP21_nuc_p
- bZIP21[AT1G08320] [nucleus]: symbol s_bZIP21_nuc_pa
- HSP26.5-MII[AT1G52560]: symbol s_HSP265MII_cyt_pa
- Stomatal closure [cytoplasm]: symbol s_Stomatalclosure_cyt_pr
- Stomatal closure [cytoplasm]: symbol s_Stomatalclosure_cyt_pra
- OSCA1.3[AT1G11960] [cytoplasm]: symbol s_OSCA13_cyt_p
- MAPKKK8[AT4G08500] [cytoplasm]: symbol s_MAPKKK8_cyt_p
- RD29[AT5G52300,AT5G52310,SOTUB03G014340.1.1]: symbol s_RD29_cyt_pa
- P5CS1[AT2G39800]: symbol s_P5CS1_cyt_pa
- CAU1[AT4G31120]: symbol s_CAU1_cyt_pa
- BSK[AT1G01740,AT1G50990,AT1G63500,AT2G17090,AT3G09240,AT3G54030,AT4G00710,AT4G35230,AT5G01060,AT5G41260,AT5G46570,AT5G59010] [cytoplasm]: symbol s_BSK_cyt_p
- BSK[AT1G01740,AT1G50990,AT1G63500,AT2G17090,AT3G09240,AT3G54030,AT4G00710,AT4G35230,AT5G01060,AT5G41260,AT5G46570,AT5G59010] [cytoplasm]: symbol s_BSK_cyt_pa
- BSU1[AT1G03445] [cytoplasm]: symbol s_BSU1_cyt_p
- BSU1[AT1G03445] [cytoplasm]: symbol s_BSU1_cyt_pa
- BZR2[AT1G19350] [nucleus]: symbol s_BZR2_nuc_p
- BZR2[AT1G19350] [nucleus]: symbol s_BZR2_nuc_pa
- XTH[AT5G57560,PGSC0003DMG402010918]: symbol s_XTH_nuc_p
- CYCD3-3[AT3G50070]: symbol s_CYCD33_nuc_p
- MPK3,6[AT2G43790,AT3G45640] [cytoplasm]: symbol s_MPK36_cyt_p
- MKK4,5[AT1G51660,AT3G21220] [cytoplasm]: symbol s_MKK45_cyt_pa
- WRKY6,18[AT4G31800] [cytoplasm]: symbol s_WRKY618_cyt_pa
- NPR1|WRKY18: symbol s_NPR1WRKY18_cyt_c; in cytoplasm
- CDK[AT5G63610]: symbol s_CDK_nuc_pa
- CDK|NPR1: symbol s_CDKNPR1_cyt_c; in cytoplasm
- CDK|WRKY6,18: symbol s_CDKWRKY618_cyt_c; in cytoplasm
- CA [cytoplasm]: symbol s_CA_cyt_m
- CTS[AT4G39850] [peroxisome]: symbol s_CTS_per_pa
- CDK|TGA2,5,6: symbol s_CDKTGA256_cyt_c; in cytoplasm
- PIF3,4[AT1G09530,SOTUB07G016670.1.1] [nucleus]: symbol s_PIF34_nuc_pa
- PIF3,4[AT1G09530,SOTUB07G016670.1.1] [nucleus]: symbol s_PIF34_nuc_p
- BA [cytoplasm]: symbol s_BA_cyt_m
- PEPR[AT1G17750,AT1G73080]: symbol s_PEPR_cyt_p
- NPR1[AT1G64280] [nucleus]: symbol s_NPR1_nuc_p
- TCP8,14,15[AT1G58100,AT1G69690,AT3G47620]: symbol s_TCP81415_nuc_pa
- PEP[AT2G22000,AT5G09976,AT5G09978,AT5G09980,AT5G09990,AT5G64890,AT5G64900,AT5G64905]: symbol s_PEP_cyt_p
- PEPR1|PEP1: symbol s_PEPR1PEP1_cyt_c; in cytoplasm
- BIK1|PEPR1|PEP1: symbol s_BIK1PEPR1PEP1_cyt_c; in cytoplasm
- Prep [cytoplasm]: symbol s_Prep_cyt_m
- PA[AT2G22250]: symbol s_PA_cyt_pa
- L-arogenate [chloroplast]: symbol s_Larogenate_chl_m
- Phe [chloroplast]: symbol s_Phe_chl_m
- ADT[AT1G08250,AT1G11790,AT2G27820,AT3G07630,AT3G44720,AT5G22630]: symbol s_ADT_chl_pa
- CYP73A5[AT2G30490]: symbol s_CYP73A5_cyt_pa
- potyvirus [cytoplasm]: symbol s_potyvirus_cyt_f
- miR168[AT4G19395,MIR168] [nucleus]: symbol s_miR168_nuc_nc
- PAB2[AT4G34110]: symbol s_PAB2_cyt_p
- PABP2|VPg: symbol s_PABP2VPg_cyt_c; in cytoplasm
- viral dsRNA: symbol s_viraldsRNA_cyt_mr; in cytoplasm
- vsiRNA: symbol s_vsiRNA_cyt_mr; in cytoplasm
- DCL2,4[AT3G03300,AT5G20320]: symbol s_DCL24_cyt_pa
- SAMe [cytoplasm]: symbol s_SAMe_cyt_mr
- SAH: symbol s_SAH_cyt_m; in cytoplasm
- me-vsiRNA [cytoplasm]: symbol s_mevsiRNA_cyt_mr
- AGO1[AT1G48410] [cytoplasm]: symbol s_AGO1_cyt_mr
- me-vsiRNA [cytoplasm]: symbol s_mevsiRNA_cyt_pa
- RISC - vsiRNA [cytoplasm]: symbol s_RISCvsiRNA_cyt_ca
- PAB4[AT2G23350]: symbol s_PAB4_cyt_p
- PABP4|VPg: symbol s_PABP4VPg_cyt_c; in cytoplasm
- HC-Pro|vsiRNA: symbol s_HCProvsiRNA_cyt_mr; in cytoplasm
- L-homo-cys: symbol s_Lhomocys_cyt_m; in cytoplasm
- SAHH[AT3G23810] [cytoplasm]: symbol s_SAHH_cyt_pa
- MS[AT3G03780,AT5G17920]: symbol s_MS_cyt_pa
- ET|ETR: symbol s_ETETR_cyt_ca; in cytoplasm
- PAB8[AT1G49760]: symbol s_PAB8_cyt_p
- PABP8|VPg: symbol s_PABP8VPg_cyt_c; in cytoplasm
- phospholipids [cytoplasm]: symbol s_phospholipids_cyt_m
- PA: symbol s_PA_cyt_m; in cytoplasm
- PLDALPHA1[AT3G15730]: symbol s_PLDALPHA1_cyt_pa
- GSNO[AT5G43940]: symbol s_GSNO_cyt_pa
- MKK4,5[AT1G51660,AT3G21220] [cytoplasm]: symbol s_MKK45_cyt_p
- Glu: symbol s_Glu_cyt_m; in cytoplasm
- IsoChor [cytoplasm]: symbol s_IsoChor_cyt_m
- PBS3[AT5G13320]: symbol s_PBS3_cyt_pa
- 6K2: symbol s_6K2_cyt_p; in cytoplasm
- 6K2|VPg: symbol s_6K2VPg_cyt_c; in cytoplasm
- AGO7[AT1G69440]: symbol s_AGO7_cyt_p
- MIR390[AT2G38325,AT5G58465] [cytoplasm]: symbol s_MIR390_cyt_mi
- RISC - miR390: symbol s_RISCmiR390_cyt_c; in cytoplasm
- PORB[AT4G27440]: symbol s_PORB_cyt_p
- PORB|VPg: symbol s_PORBVPg_cyt_c; in cytoplasm
- PORA[AT5G54190]: symbol s_PORA_cyt_p
- PORA|VPg: symbol s_PORAVPg_cyt_c; in cytoplasm
- FBA8[AT3G52930]: symbol s_FBA8_cyt_p
- FBA8|VPg: symbol s_FBA8VPg_cyt_c; in cytoplasm
- GSTF9[AT2G30860]: symbol s_GSTF9_cyt_p
- GSTF9|VPg: symbol s_GSTF9VPg_cyt_c; in cytoplasm
- HUP54[AT4G27450]: symbol s_HUP54_cyt_p
- HUP54|VPg: symbol s_HUP54VPg_cyt_c; in cytoplasm
- EDS5[AT4G39030] [chloroplast]: symbol s_EDS5_chl_pa
- VDAC2[AT5G67500]: symbol s_VDAC2_cyt_p
- VDAC2|VPg: symbol s_VDAC2VPg_cyt_c; in cytoplasm
- PSBR[AT1G79040]: symbol s_PSBR_cyt_p
- PSBR|VPg: symbol s_PSBRVPg_cyt_c; in cytoplasm
- LOX2|VPg: symbol s_LOX2VPg_cyt_c; in cytoplasm
- P1: symbol s_P1_cyt_p; in cytoplasm
- P1|VPg: symbol s_P1VPg_cyt_c; in cytoplasm
- JAZ|MYC: symbol s_JAZMYC_nuc_ca; in nucleus
- MSL[AT1G53470,AT1G58200,AT1G78610,AT2G17000,AT2G17010,AT3G14810,AT4G00290,AT5G10490,AT5G12080,AT5G19520] [cytoplasm]: symbol s_MSL_cyt_p
- MSL[AT1G53470,AT1G58200,AT1G78610,AT2G17000,AT2G17010,AT3G14810,AT4G00290,AT5G10490,AT5G12080,AT5G19520] [cytoplasm]: symbol s_MSL_cyt_pa
- NIa-Pro: symbol s_NIaPro_cyt_p; in cytoplasm
- NIa-Pro|VPg: symbol s_NIaProVPg_cyt_c; in cytoplasm
- NIb: symbol s_NIb_cyt_p; in cytoplasm
- NIb|VPg: symbol s_NIbVPg_cyt_c; in cytoplasm
- CP|VPg: symbol s_CPVPg_cyt_c; in cytoplasm
- BAS1[AT3G11630]: symbol s_BAS1_cyt_p
- BAS1|VPg: symbol s_BAS1VPg_cyt_c; in cytoplasm
- RBCL|VPg: symbol s_RBCLVPg_cyt_c; in cytoplasm
- PSBP1[AT1G06680]: symbol s_PSBP1_cyt_p
- PSBP1|VPg: symbol s_PSBP1VPg_cyt_c; in cytoplasm
- RCA[AT2G39730]: symbol s_RCA_cyt_p
- RCA|VPg: symbol s_RCAVPg_cyt_c; in cytoplasm
- MED37E[AT5G02500]: symbol s_MED37E_cyt_p
- MED37E|VPg: symbol s_MED37EVPg_cyt_c; in cytoplasm
- IPP2[AT3G02780]: symbol s_IPP2_cyt_p
- IPP2|VPg: symbol s_IPP2VPg_cyt_c; in cytoplasm
- ABCF1[AT5G60790]: symbol s_ABCF1_cyt_p
- ABCF1|VPg: symbol s_ABCF1VPg_cyt_c; in cytoplasm
- CLPR3[AT1G09130]: symbol s_CLPR3_cyt_p
- CLPR3|VPg: symbol s_CLPR3VPg_cyt_c; in cytoplasm
- MES10[AT3G50440]: symbol s_MES10_cyt_pa
- ACT[AT5G61160]: symbol s_ACT_nuc_p
- ORA59[AT1G06160] [nucleus]: symbol s_ORA59_nuc_g
- psbB[ATCG00680]: symbol s_psbB_cyt_p
- PSBB|VPg: symbol s_PSBBVPg_cyt_c; in cytoplasm
- BCCP1[AT5G16390]: symbol s_BCCP1_cyt_p
- BCCP1|VPg: symbol s_BCCP1VPg_cyt_c; in cytoplasm
- GRF6[AT5G10450]: symbol s_GRF6_cyt_p
- GRF6|VPg: symbol s_GRF6VPg_cyt_c; in cytoplasm
- CAC2[AT5G35360]: symbol s_CAC2_cyt_p
- CAC2|VPg: symbol s_CAC2VPg_cyt_c; in cytoplasm
- GSTF2|VPg: symbol s_GSTF2VPg_cyt_c; in cytoplasm
- MPPBETA[AT3G02090]: symbol s_MPPBETA_cyt_p
- MPPBETA|VPg: symbol s_MPPBETAVPg_cyt_c; in cytoplasm
- ATPC1[AT4G04640]: symbol s_ATPC1_cyt_p
- ATPC1|VPg: symbol s_ATPC1VPg_cyt_c; in cytoplasm
- MYC3[AT5G46760]: symbol s_MYC3_cyt_pa
- MYC3|NPR1: symbol s_MYC3NPR1_cyt_p; in cytoplasm
- MYC4[AT4G17880]: symbol s_MYC4_cyt_pa
- MYC4|NPR1: symbol s_MYC4NPR1_cyt_p; in cytoplasm
- CPI8[SOTUB03G015970.1.1]: symbol s_CPI8_vac_pa
- MC[SOTUB06G030610.1.1]: symbol s_MC_cyt_pa
- ADH1[AT1G77120]: symbol s_ADH1_cyt_p
- ERF-VII[AT1G53910,AT1G72360,AT2G47520,AT3G14230,AT3G16770] [cytoplasm]: symbol s_ERFVII_cyt_pa
- CNGC2[AT5G15410] [cytoplasm]: symbol s_CNGC2_cyt_p
- CNGC2[AT5G15410] [cytoplasm]: symbol s_CNGC2_cyt_pa
- RBOH[AT1G09090,AT1G19230,AT1G64060,AT3G45810,AT4G11230,AT4G25090,AT5G07390,AT5G47910,AT5G51060,AT5G60010,SOTUB06G025550.1.1,SOTUB06G025580.1.1,SOTUB08G028720.1.1] [cytoplasm]: symbol s_RBOH_cyt_p
- GI[AT1G22770] [nucleus]: symbol s_GI_nuc_p
- GAI|GI: symbol s_GAIGI_nuc_c; in nucleus
- GI[AT1G22770] [cytoplasm]: symbol s_GI_cyt_p
- PIF4[AT2G43010]: symbol s_PIF4_cyt_pa
- GI|PIF4: symbol s_GIPIF4_cyt_c; in cytoplasm
- AGL16[AT3G57230]: symbol s_AGL16_cyt_p
- P5C: symbol s_P5C_cyt_m; in cytoplasm
- Proline accumulation: symbol s_Prolineaccumulation_cyt_pr; in cytoplasm
- PROC1[AT5G14800]: symbol s_PROC1_cyt_pa
- MYB2[AT2G47190]: symbol s_MYB2_cyt_pa
- ATAF1[AT1G01720] [cytoplasm]: symbol s_ATAF1_cyt_pa
- ATAF1[AT1G01720] [nucleus]: symbol s_ATAF1_nuc_pa
- PTP1a[SOTUB06G024510.1.1] [cytoplasm]: symbol s_PTP1a_cyt_p
- PTP1a[SOTUB06G024510.1.1] [cytoplasm]: symbol s_PTP1a_cyt_pa
- MKK1[SOTUB12G010200.1.1]: symbol s_MKK1_cyt_pa_1
- NAC92[AT5G39610] [nucleus]: symbol s_NAC92_nuc_p
- EIN3|NPR1 [nucleus]: symbol s_EIN3NPR1_nuc_ca
- EIN3(like)[AT2G27050,AT3G20770] [cytoplasm]: symbol s_EIN3like_cyt_p
- EIN3|NPR1 [cytoplasm]: symbol s_EIN3NPR1_cyt_ca
- MPK4[AT4G01370] [cytoplasm]: symbol s_MPK4_cyt_p
- ERF11[AT1G28370] [cytoplasm]: symbol s_ERF11_cyt_pa
- HY5[AT5G11260] [cytoplasm]: symbol s_HY5_cyt_pa
- InsP4: symbol s_InsP4_cyt_m; in cytoplasm
- InsP5: symbol s_InsP5_cyt_m; in cytoplasm
- ITPK1[AT5G16760]: symbol s_ITPK1_cyt_pa
- InsP6: symbol s_InsP6_cyt_m; in cytoplasm
- IPK1[AT5G42810]: symbol s_IPK1_cyt_pa
- InsP7: symbol s_InsP7_cyt_m; in cytoplasm
- RAP2-6[AT1G43160]: symbol s_RAP26_cyt_pa
- CDK|RAP2-6: symbol s_CDKRAP26_nuc_c; in nucleus
- RAP2-6|SNRK2: symbol s_RAP26SNRK2_cyt_c; in cytoplasm
- InsP8: symbol s_InsP8_cyt_m; in cytoplasm
- VIH1[AT5G15070]: symbol s_VIH1_cyt_pa
- CDG1[AT3G26940]: symbol s_CDG1_cyt_pa
- HSP70[AT3G12580]: symbol s_HSP70_cyt_p
- HSP70|HSP90|SGT1: symbol s_HSP70HSP90SGT1_cyt_ca; in cytoplasm
- COI1[AT2G39940] [cytoplasm]: symbol s_COI1_cyt_p
- COI1[AT2G39940] [cytoplasm]: symbol s_COI1_cyt_pa
- TIR1[AT3G62980] [cytoplasm]: symbol s_TIR1_cyt_p
- TIR1[AT3G62980] [cytoplasm]: symbol s_TIR1_cyt_pa
- NAC92[AT5G39610] [cytoplasm]: symbol s_NAC92_cyt_p
- NAC92[AT5G39610] [cytoplasm]: symbol s_NAC92_cyt_pa
- ENDO1[AT1G11190]: symbol s_ENDO1_cyt_p
- CML12[AT2G41100] [cytoplasm]: symbol s_CML12_cyt_p
- CML12[AT2G41100] [cytoplasm]: symbol s_CML12_cyt_pa
- PID[AT2G34650]: symbol s_PID_cyt_pa
- CML12|PID: symbol s_CML12PID_cyt_c; in cytoplasm
- PBP1[AT5G54490] [cytoplasm]: symbol s_PBP1_cyt_p
- PBP1[AT5G54490] [cytoplasm]: symbol s_PBP1_cyt_pa
- PBP1|PID: symbol s_PBP1PID_cyt_c; in cytoplasm
- KRP1[AT4G27280] [cytoplasm]: symbol s_KRP1_cyt_p
- KRP1[AT4G27280] [cytoplasm]: symbol s_KRP1_cyt_pa
- ICR1[AT1G17140]: symbol s_ICR1_cyt_pa
- CMI1|ICR1: symbol s_CMI1ICR1_cyt_c; in cytoplasm
- miR398b[AT5G14545] [cytoplasm]: symbol s_miR398b_cyt_p
- HSFA1b[AT5G16820] [cytoplasm]: symbol s_HSFA1b_cyt_pa
- SOD[AT1G08830,AT1G12520,AT2G28190,AT3G56350,AT5G18100] [cytoplasm]: symbol s_SOD_cyt_pa
- miR398b[AT5G14545] [cytoplasm]: symbol s_miR398b_cyt_mi
- HSFA1b[AT5G16820] [cytoplasm]: symbol s_HSFA1b_cyt_p
- NGA1[AT2G46870]: symbol s_NGA1_cyt_pa
- ABA-GE: symbol s_ABAGE_cyt_m; in cytoplasm
- ABA [apoplast]: symbol s_ABA_ap_m
- BGLU18[AT1G52400] [endoplasmic reticulum]: symbol s_BGLU18_er_pa
- BGLU18[AT1G52400] [cytoplasm]: symbol s_BGLU18_cyt_p
- BGLU18[AT1G52400] [cytoplasm]: symbol s_BGLU18_cyt_pa
- 8′ OH-ABA: symbol s_8primeOHABA_cyt_m; in cytoplasm
- CYP707A3[AT5G45340]: symbol s_CYP707A3_cyt_pa
- Phaseic acid: symbol s_Phaseicacid_cyt_m; in cytoplasm
- DPA: symbol s_DPA_cyt_m; in cytoplasm
- PAR[unknown]: symbol s_PAR_cyt_pa
- oxIAA: symbol s_oxIAA_cyt_m; in cytoplasm
- DAO1[AT1G14130]: symbol s_DAO1_cyt_pa
- UGT79B2[AT4G27560]: symbol s_UGT79B2_cyt_p
- DREB1B[AT4G25490]: symbol s_DREB1B_cyt_pa
- UGT79B3[AT4G27570]: symbol s_UGT79B3_cyt_p
- 12-OH-JA: symbol s_12OHJA_cyt_m; in cytoplasm
- SARD1[AT1G73805] [cytoplasm]: symbol s_SARD1_cyt_pa
- CBP60G[AT5G26920] [cytoplasm]: symbol s_CBP60G_cyt_pa
- EDS5[AT4G39030] [cytoplasm]: symbol s_EDS5_cyt_pa
- FMO1[AT1G19250]: symbol s_FMO1_cyt_p
- ROP9[SOLYC03G114070.3.1]: symbol s_ROP9_cyt_p
- RBOHB [SOLYC03G117980.3.1]: symbol s_RBOHB_cyt_p
- ROP9|SlRBOHB: symbol s_ROP9SlRBOHB_cyt_c; in cytoplasm
- ALD1[AT2G13810]: symbol s_ALD1_cyt_p
- PAD4[AT3G52430] [cytoplasm]: symbol s_PAD4_cyt_pa
- FKBP42[AT3G21640]: symbol s_FKBP42_cyt_p
- FKBP42|HSP90: symbol s_FKBP42HSP90_cyt_c; in cytoplasm
- ADR1[AT1G33560]: symbol s_ADR1_cyt_p
- ADR1-L1[AT4G33300]: symbol s_ADR1L1_cyt_p
- ADR1-L2[AT5G04720]: symbol s_ADR1L2_cyt_p
- CAM1[AT5G37780]: symbol s_CAM1_cyt_p
- FKBP42|CAM: symbol s_FKBP42CAM_cyt_c; in cytoplasm
- MPK7[SOTUB08G028940.1.1] [cytoplasm]: symbol s_MPK7_cyt_p
- MPK7[SOTUB08G028940.1.1] [cytoplasm]: symbol s_MPK7_cyt_pa
- ELF3[AT2G25930] [cytoplasm]: symbol s_ELF3_cyt_pa
- ELF3[AT2G25930] [cytoplasm]: symbol s_ELF3_cyt_p
- PHOR1[SOTUB04G023130.1.1]: symbol s_PHOR1_cyt_pa
- CIPK1[AT3G17510]: symbol s_CIPK1_cyt_p
- CBL1[AT4G17615]: symbol s_CBL1_cyt_p
- CBL1|CIPK1: symbol s_CBL1CIPK1_cyt_c; in cytoplasm
- CBL9[AT5G47100]: symbol s_CBL9_cyt_p
- CBL9|CIPK1: symbol s_CBL9CIPK1_cyt_c; in cytoplasm
- SERK4[AT2G13790]: symbol s_SERK4_cyt_p
- GB1[AT4G34460]: symbol s_GB1_cyt_p
- PUB13[AT3G46510]: symbol s_PUB13_cyt_p
- WRKY40[AT1G80840]: symbol s_WRKY40_cyt_p
- WRKY60[AT2G25000]: symbol s_WRKY60_cyt_p
- NUDT6[AT2G04450]: symbol s_NUDT6_cyt_p
- NUDT7[AT4G12720]: symbol s_NUDT7_cyt_p
- MLO2[AT1G11310]: symbol s_MLO2_cyt_p
- BON1[AT5G61900]: symbol s_BON1_cyt_p
- BAP1[AT3G61190]: symbol s_BAP1_cyt_p
- BAP2[AT2G45760]: symbol s_BAP2_cyt_p
- PHYB[AT2G18790] [cytoplasm]: symbol s_PHYB_cyt_pa
- PHYB[AT2G18790] [cytoplasm]: symbol s_PHYB_cyt_p
- FKBP62[AT3G25230]: symbol s_FKBP62_cyt_p
- FKBP62|HSP90.1: symbol s_FKBP62HSP901_cyt_c; in cytoplasm
- CIPK23[AT1G30270]: symbol s_CIPK23_cyt_p
- CBL1|CIPK23: symbol s_CBL1CIPK23_cyt_c; in cytoplasm
- CBL9|CIPK23: symbol s_CBL9CIPK23_cyt_c; in cytoplasm
- IDD14[AT1G68130] [nucleus]: symbol s_IDD14_nuc_p
- AREB/ABF[AT1G45249,AT1G49720,AT3G19290,AT4G34000] [nucleus]: symbol s_AREBABF_nuc_p
- ABF1|IDD14: symbol s_ABF1IDD14_nuc_c; in nucleus
- ABF2|IDD14: symbol s_ABF2IDD14_nuc_c; in nucleus
- IDD14[AT1G68130] [nucleolus]: symbol s_IDD14_nucl_p
- ABF3|IDD14: symbol s_ABF3IDD14_nucl_c; in nucleolus
- ABF4|IDD14: symbol s_ABF4IDD14_nuc_c; in nucleus
- ERF-VII[AT1G53910,AT1G72360,AT2G47520,AT3G14230,AT3G16770] [cytoplasm]: symbol s_ERFVII_cyt_p
- HSFA1d[AT1G32330]: symbol s_HSFA1d_cyt_p
- HSFA1d|PIF4: symbol s_HSFA1dPIF4_cyt_c; in cytoplasm
- PHYA[AT1G09570] [cytoplasm]: symbol s_PHYA_cyt_p
- PHYA[AT1G09570] [cytoplasm]: symbol s_PHYA_cyt_pa
- red light: symbol s_redlight_cyt_ab; in cytoplasm
- ABI4[AT2G40220]: symbol s_ABI4_cyt_pa
- DELLA[AT1G14920,AT1G66350,AT2G01570,AT3G03450,AT5G17490] [cytoplasm]: symbol s_DELLA_cyt_pa
- ABI4|RGL2: symbol s_ABI4RGL2_cyt_ca; in cytoplasm
- PIF3,4[AT1G09530,SOTUB07G016670.1.1] [cytoplasm]: symbol s_PIF34_cyt_p
- HY5[AT5G11260] [cytoplasm]: symbol s_HY5_cyt_p
- ABI5[AT2G36270]: symbol s_ABI5_cyt_p
- ABI5|HY5: symbol s_ABI5HY5_cyt_ca; in cytoplasm
- NAC072[AT4G27410] [cytoplasm]: symbol s_NAC072_cyt_pa
- NAC019[AT1G52890] [cytoplasm]: symbol s_NAC019_cyt_pa
- NAC055[AT3G15500] [cytoplasm]: symbol s_NAC055_cyt_pa
- HSF[AT2G26150] [cytoplasm]: symbol s_HSF_cyt_p
- ORA59[AT1G06160] [cytoplasm]: symbol s_ORA59_cyt_pa
- CBL2[AT5G55990]: symbol s_CBL2_cyt_p
- CBL2|Ca2+: symbol s_CBL2Ca2_cyt_c; in cytoplasm
- CBL3[AT4G26570]: symbol s_CBL3_cyt_p
- CBL3|Ca2+: symbol s_CBL3Ca2_cyt_c; in cytoplasm
- DREB1D[AT5G51990]: symbol s_DREB1D_cyt_pa
- SRK2D[AT3G50500] [cytoplasm]: symbol s_SRK2D_cyt_pa
- SRK2D[AT3G50500] [cytoplasm]: symbol s_SRK2D_cyt_p
- SPCH[AT5G53210]: symbol s_SPCH_cyt_pa
- SRK2I[AT5G66880] [cytoplasm]: symbol s_SRK2I_cyt_pa
- SRK2I[AT5G66880] [cytoplasm]: symbol s_SRK2I_cyt_p
- NPF3.1[PGSC0003DMG400025395]: symbol s_NPF31_cyt_p
- CDF1[PGSC0003DMG400018408,SOLTU.DM.05G005140.1] [cytoplasm]: symbol s_CDF1_cyt_pa
- NR[NITRATE REDUCTASE]: symbol s_NR_cyt_p
- Ca2+ [vacuole]: symbol s_Ca2_vac_m
- CAX1[AT2G38170] [cytoplasm]: symbol s_CAX1_cyt_pa
- CAX3[AT3G51860] [cytoplasm]: symbol s_CAX3_cyt_pa
- ORE1SO2[SOLTU.DM.02G031550]: symbol s_ORE1SO2_cyt_p
- JAZ[AT1G17380,AT1G19180,AT1G30135,AT1G48500,AT1G70700,AT1G72450,AT1G74950,AT2G34600,AT3G17860,AT3G43440,AT5G13220,AT5G20900] [cytoplasm]: symbol s_JAZ_cyt_pa
- JAZ[AT1G17380,AT1G19180,AT1G30135,AT1G48500,AT1G70700,AT1G72450,AT1G74950,AT2G34600,AT3G17860,AT3G43440,AT5G13220,AT5G20900] [cytoplasm]: symbol s_JAZ_cyt_p
- JAM[AT1G01260,AT2G46510,AT4G16430] [cytoplasm]: symbol s_JAM_cyt_pa
- CIPK3[AT2G26980]: symbol s_CIPK3_cyt_p
- CBL2|CIPK3|Ca2+: symbol s_CBL2CIPK3Ca2_cyt_c; in cytoplasm
- CBL2|CIPK9|Ca2+: symbol s_CBL2CIPK9Ca2_cyt_c; in cytoplasm
- JAM[AT1G01260,AT2G46510,AT4G16430] [cytoplasm]: symbol s_JAM_cyt_p
- MYC2[AT1G32640] [cytoplasm]: symbol s_MYC2_cyt_pa
- CIPK26[AT5G21326]: symbol s_CIPK26_cyt_p
- CBL2|CIPK26|Ca2+: symbol s_CBL2CIPK26Ca2_cyt_c; in cytoplasm
- CBL3|CIPK3|Ca2+: symbol s_CBL3CIPK3Ca2_cyt_c; in cytoplasm
- CBL3|CIPK9|Ca2+: symbol s_CBL3CIPK9Ca2_cyt_c; in cytoplasm
- CBL3|CIPK26|Ca2+: symbol s_CBL3CIPK26Ca2_cyt_c; in cytoplasm
- cholesterol: symbol s_cholesterol_cyt_m; in cytoplasm
- PR1|cholesterol: symbol s_PR1cholesterol_cyt_c; in cytoplasm
- Phytophthora: symbol s_Phytophthora_cyt_f; in cytoplasm
- CBL2|CIPK3: symbol s_CBL2CIPK3_cyt_ca; in cytoplasm
- CBL2|CIPK9: symbol s_CBL2CIPK9_cyt_ca; in cytoplasm
- CBL2|CIPK23: symbol s_CBL2CIPK23_cyt_c; in cytoplasm
- CBL2|CIPK26: symbol s_CBL2CIPK26_cyt_ca; in cytoplasm
- CBL3|CIPK3: symbol s_CBL3CIPK3_cyt_ca; in cytoplasm
- CBL3|CIPK9: symbol s_CBL3CIPK9_cyt_ca; in cytoplasm
- CBL3|CIPK23: symbol s_CBL3CIPK23_cyt_c; in cytoplasm
- CBL3|CIPK26: symbol s_CBL3CIPK26_cyt_ca; in cytoplasm
- TIC56: symbol s_TIC56_cyt_p; in cytoplasm
- bHLH93[SOLTU.DM.02G007350]: symbol s_bHLH93_cyt_pa
- DXR[AT5G62790]: symbol s_DXR_cyt_p
- PIF1[AT2G20180]: symbol s_PIF1_cyt_pa
- PIF3,4[SOTUB01G039200.1.1]: symbol s_PIF34_cyt_p_1
- SP6A[SOLTU.DM.05G026370.1]: symbol s_SP6A_cyt_p
- PIF3-TOC1-SP6A complex: symbol s_PIF3TOC1SP6Acomplex_cyt_c; in cytoplasm
- CLAMT[AT4G36470]: symbol s_CLAMT_cyt_pa
- BN2[SOTUB04G034100.1.1]: symbol s_BN2_cyt_pa
- miR168[AT4G19395,MIR168] [cytoplasm]: symbol s_miR168_cyt_mi
- MKK2[AT4G29810] [cytoplasm]: symbol s_MKK2_cyt_p
- MKK2[AT4G29810] [cytoplasm]: symbol s_MKK2_cyt_pa
- Photosynthesis [chloroplast]: symbol s_Photosynthesis_chl_pra
- Photosynthesis [cytoplasm]: symbol s_Photosynthesis_cyt_pra
- Photosynthesis [cytoplasm]: symbol s_Photosynthesis_cyt_pr
- CO2-deficiency [cytoplasm]: symbol s_CO2deficiency_cyt_pra
- CBL4[AT5G24270]: symbol s_CBL4_cyt_pa
- CBL4|Ca2+: symbol s_CBL4Ca2_cyt_ca; in cytoplasm
- CIPK24[AT5G35410]: symbol s_CIPK24_cyt_pa
- CBL4|CIPK24: symbol s_CBL4CIPK24_cyt_ca; in cytoplasm
- CPK27[AT4G04700]: symbol s_CPK27_cyt_pa
- CPK3[AT4G23650]: symbol s_CPK3_cyt_pa
- PHYB-PIF3: symbol s_PHYBPIF3_nuc_c; in nucleus
- PHYB[AT2G18790] [nucleus]: symbol s_PHYB_nuc_pa
- SnRK2.10[AT1G60940] [cytoplasm]: symbol s_SnRK210_cyt_p
- SnRK2.10[AT1G60940] [cytoplasm]: symbol s_SnRK210_cyt_pa
- HOP3[AT4G12400]: symbol s_HOP3_cyt_pa
- CAX1[AT2G38170] [cytoplasm]: symbol s_CAX1_cyt_p
- CAX3[AT3G51860] [cytoplasm]: symbol s_CAX3_cyt_p
- NRG1.1[AT5G66900.1] [cytoplasm]: symbol s_NRG11_cyt_p
- NRG1.1[AT5G66900.1] [cytoplasm]: symbol s_NRG11_cyt_pa
- WRKY50[AT5G26170,SOTUB04G021760.1.1]: symbol s_WRKY50_cyt_pa
- WRKY50|TGA2: symbol s_WRKY50TGA2_cyt_ca; in cytoplasm
- TGA2,5,6[AT3G12250,AT5G06950,AT5G06960] [cytoplasm]: symbol s_TGA256_cyt_pa
- bZIP61[SOTUB07G024520.1.1] [cytoplasm]: symbol s_bZIP61_cyt_pa
- bZIP61[SOTUB07G024520.1.1] [cytoplasm]: symbol s_bZIP61_cyt_p
- NPR3L[SOTUB02G015550.1.1]: symbol s_NPR3L_cyt_pa
- ICS1[SOTUB06G027020.1.1]: symbol s_ICS1_cyt_p
- MIZ1[AT2G41660] [cytoplasm]: symbol s_MIZ1_cyt_pa
- MIZ1|CPK4: symbol s_MIZ1CPK4_cyt_ca; in cytoplasm
- MIZ1|CPK6: symbol s_MIZ1CPK6_cyt_ca; in cytoplasm
- MIZ1[AT2G41660] [cytoplasm]: symbol s_MIZ1_cyt_p
- GRF8[AT5G65430]: symbol s_GRF8_cyt_pa
- CPK12[AT5G23580] [cytoplasm]: symbol s_CPK12_cyt_pa
- CPK12|GRF8: symbol s_CPK12GRF8_cyt_ca; in cytoplasm
- CPK12[AT5G23580] [nucleus]: symbol s_CPK12_nuc_pa
- EIN3(like)[AT2G27050,AT3G20770] [cytoplasm]: symbol s_EIN3like_cyt_pa
- SES[unknown] [cytoplasm]: symbol s_SES_cyt_mi

Reactions
1. rx00965: (nothing) => PYL[AT1G01360,AT2G40330] [cytoplasm] (s_PYL_cyt_p)
   modifier: CIPK9[AT1G01140]
   note:test
2. rx00669 (non-covalent binding): VPg [cytoplasm] (s_VPg_cyt_pa) + LHB1B1[AT2G34430] => LHB1B1|VPg
   note:To gain insights about the interaction between potyviral NIa and the host cell during infection, we constructed Tobacco etch virus (TEV, genus Potyvirus) infectious clones in which the VPg or the NIaPro domains of NIa were tagged with the affinity polypeptide Twin-Strep-tag and identified the host proteins targeted by the viral proteins by affinity purification followed by mass spectrometry analysis (AP-MS). note:fix-form:complex-substrate-active
3. rx00666 (non-covalent binding): VPg [cytoplasm] (s_VPg_cyt_pa) + PSB33[AT1G71500] => PSB33|VPg
   note:To gain insights about the interaction between potyviral NIa and the host cell during infection, we constructed Tobacco etch virus (TEV, genus Potyvirus) infectious clones in which the VPg or the NIaPro domains of NIa were tagged with the affinity polypeptide Twin-Strep-tag and identified the host proteins targeted by the viral proteins by affinity purification followed by mass spectrometry analysis (AP-MS). note:fix-form:complex-substrate-active
4. rx00215 (non-covalent binding): HC-Pro + CRT[AT1G08450,AT1G09210,AT1G56340] [cytoplasm] (s_CRT_cyt_pa) => CRT|HC-Pro
   note:fix-form:complex-substrate-active
5. rx00568: OSCA1[AT4G04340] [cytoplasm] (s_OSCA1_cyt_p) => OSCA1[AT4G04340] [cytoplasm] (s_OSCA1_cyt_pa)
   modifier: Drought
   note:REDUCED HYPEROSMOLALITY-INDUCED [Ca2+]cyt INCREASE 1 (OSCA1), a potential osmosensor is involved in hyperosmotic stress-induced [Ca2+]cyt increases
6. rx00569: AREB/ABF[AT1G45249,AT1G49720,AT3G19290,AT4G34000] [cytoplasm] (s_AREBABF_cyt_p) => AREB/ABF[AT1G45249,AT1G49720,AT3G19290,AT4G34000] [cytoplasm] (s_AREBABF_cyt_pa)
   modifier: SNRK2[AT1G10940,AT1G78290,AT4G33950,SOTUB02G032470.1.1] [cytoplasm] (s_SNRK2_cyt_pa)
   note:Under osmotic stress conditions such as drought and high salinity, the plant hormone abscisic acid (ABA) plays important roles in stress-responsive gene expression mainly through three bZIP transcription factors, AREB1/ABF2, AREB2/ABF4 and ABF3, which are activated by SNF1-related kinase 2s (SnRK2s) such as SRK2D/SnRK2.2, SRK2E/SnRK2.6 and SRK2I/SnRK2.3 (SRK2D/E/I).Here, we report that ABF1 is a functional homolog of AREB1, AREB2, and ABF3 in ABA-dependent gene expression from a comparative analysis between the areb1 areb2 abf3 abf1 and areb1 areb2 abf3 mutants. Therefore, in the presence of ABA, SnRK2 can phosphorylate its downstream targets, the ABA-responsive element (ABRE)-binding factors (ABFs) (i.e., ABF1, ABF2, ABF3, and ABF4)---nature ref 65
7. rx00570: ARR-A[AT1G10470,AT1G19050,AT1G59940,AT1G74890,AT2G40670,AT2G41310,AT3G48100,AT3G56380,AT3G57040,AT5G62920] [nucleus] (s_ARRA_nuc_p) => ARR-A[AT1G10470,AT1G19050,AT1G59940,AT1G74890,AT2G40670,AT2G41310,AT3G48100,AT3G56380,AT3G57040,AT5G62920] [nucleus] (s_ARRA_nuc_pa)
   modifier: SNRK2[AT1G10940,AT1G78290,AT4G33950,SOTUB02G032470.1.1] [cytoplasm] (s_SNRK2_cyt_pa)
   note:SnRK2-mediated phosphorylation of the Type- A ARABIDOPSIS RESPONSE REGULATOR 5 (ARR5), a negative regulator of cytokinin signalling, promotes its protein stability, thereby downregulating cytokinin responses during drought stress
8. rx00218 (non-covalent binding): HC-Pro + EDF2[AT1G68840] => EDF2|HC-Pro
   note:fix-form:complex-substrate-active
9. rx00219 (non-covalent binding): CML[AT1G66410,AT3G01830,AT4G20780,SOTUB02G034770.1.1] + HC-Pro => CML|HC-Pro
   note:fix-form:complex-substrate-active

This is PSSTODO (SBML model, repository NIB-SI/skm-pss-adapters). (part 2 of 9)